iJN746: Vitamin B6 Metabolism
Organism: Pseudomonas putida KT2440
8 reactions and 8 genes.

1. Erythrose 4-phosphate dehydrogenase, EC 1.2.1.72
   D-Erythrose 4-phosphate + H2O + Nicotinamide adenine dinucleotide <=> 4-Phospho-D-erythronate + 2 H+ + Nicotinamide adenine dinucleotide - reduced  (cytosol)
   Genes: epd [PP_4964]

2. Erythronate 4-phosphate (4per) dehydrogenase, EC 1.1.1.290
   4-Phospho-D-erythronate + Nicotinamide adenine dinucleotide <=> H+ + Nicotinamide adenine dinucleotide - reduced + 2-Oxo-3-hydroxy-4-phosphobutanoate  (cytosol)
   Genes: pdxB [PP_2117]

3. O-Phospho-4-hydroxy-L-threonine:2-oxoglutarate aminotransferase, EC 2.6.1.52
   L-Glutamate + 2-Oxo-3-hydroxy-4-phosphobutanoate <=> 2-Oxoglutarate + O-Phospho-4-hydroxy-L-threonine  (cytosol)
   Genes: serC [PP_1768]

4. 4-Hydroxy-L-threonine synthase, EC 4.2.3.1
   H2O + O-Phospho-4-hydroxy-L-threonine => 4-Hydroxy-L-threonine + Phosphate  (cytosol)
   Genes: thrC [PP_1471]

5. Pyridoxine 5'-phosphate synthase
   1-deoxy-D-xylulose 5-phosphate + Nicotinamide adenine dinucleotide + O-Phospho-4-hydroxy-L-threonine => CO2 + 2 H2O + H+ + Nicotinamide adenine dinucleotide - reduced + Pyridoxine 5'-phosphate + Phosphate  (cytosol)
   Genes: pdxJ [PP_1436] and pdxA [PP_0402]

6. Pyridoxine 5'-phosphate oxidase, EC 1.4.3.5
   O2 + Pyridoxine 5'-phosphate => Hydrogen peroxide + Pyridoxal 5'-phosphate  (cytosol)
   Genes: pdxH [PP_1129]

7. Pyridoxal 5-phosphate phosphatase, EC 3.1.3.74
   H2O + Pyridoxal 5'-phosphate => Phosphate + Pyridoxal  (cytosol)
   Genes: pkxY [PP_5357]

8. Pyridoxine 5-phosphate phosphatase, EC 3.1.3.74
   H2O + Pyridoxine 5'-phosphate => Phosphate + Pyridoxine  (cytosol)
   Genes: pkxY [PP_5357]

Genes: thrC, epd, serC, pdxB, pdxH, pdxJ, pdxA, pkxY